Involvement of LDL and ox-LDL in Cancer Development and Its Therapeutical Potential
Involvement of LDL and ox-LDL in Cancer Development and Its Therapeutical Potential. Chang-Feng Deng, et al. Front Oncol. 2022;12:803473. PMC8889620, F2

Signaling pathways of LDL on cancer progression. The accumulation of LDL can damage the anti-tumor effects of T cells. Through up-regulating the expressions of stemness genes (Sox2, Bmi 1, Oct4, Nanog), LDL supports cancer metastasis. LDL activates p38 and MAPK as well as PI3K/Akt/mTOR signaling pathways, leading to cancer proliferation and metastasis. Besides, through activation of PI3K/Akt signaling, LDL compromises the TKI anti-tumor efficacy against cancer cells. LDL decreases adhesion molecules (CD226, Ocludin, Claudin 7, CDHR3), which help cell migration. Moreover, LDL can activate HER2/Akt/ERK signaling pathway and up-regulate STAT3 target genes (including anti-apoptotic genes and MMP-9, Cyclin D1, COX-2) expression, which promote the survival and invasion of cancer cells.

Candidate Homo sapiens genes, from OCR of the figure and alias matching: SOX2, NANOG, LDLR, MTOR, CD226, CDHR3, STAT3, CCND1, MMP9
Candidate Mus musculus genes, from OCR of the figure and alias matching: Sox2, Nanog, Ldlr, Mtor, Cd226, Cdhr3, Stat3, Ccnd1, Mmp9
